Relations of Homo sapiens FBXL19-AS1 in Comparative Toxicogenomics Database, through Pathway Commons

FBXL19-AS1 is affected by acrylamide [PMID 32763439]; aldehyde [PMID 25014914]; bisphenol A [PMID 31715268]; butanal [PMID 26079696]; cadmium dichloride [PMID 26472689]; cisplatin [PMID 27392435]; clothianidin [PMID 29044138]; pentanal [PMID 26079696]; potassium chromate [PMID 22714537]; propanal [PMID 26079696]; propofol [PMID 35238236]; temozolomide [PMID 31758290].